thymine degradation

Organism: Homo sapiens
Source: HumanCyc 17.1

Reactions in order:
1. H+ + NADPH + thymine => NADP+ + 5,6-dihydrothymine (EC 1.3.1.2; RXN-11209)
   enzyme: dihydrothymine dehydrogenase, encoded by DPYD; located in cytoplasm; evidence: experimental, PMID 14705962
2. H2O + 5,6-dihydrothymine => H+ + 3-ureido-isobutyrate (EC 3.5.2.2; RXN-11211)
   enzyme: Dihydropyrimidinase-related protein 5, encoded by DPYSL5
   enzyme: Dihydropyrimidinase-related protein 2, encoded by DPYSL2
   enzyme: Dihydropyrimidinase-related protein 4, encoded by DPYSL4
   enzyme: Dihydropyrimidinase-related protein 3, encoded by DPYSL3
   enzyme: Dihydropyrimidinase-related protein 1, encoded by CRMP1
   enzyme: dihydrothyminidase, encoded by DPYS; evidence: experimental, PMID 9718352
3. H2O + H+ + 3-ureido-isobutyrate => ammonia + (R)-3-amino-2-methylpropanoate + CO2 (EC 3.5.1.6; RXN-11210)
   enzyme: beta-ureidopropionase, encoded by UPB1; evidence: experimental, PMID 11508704

Genes (8): DPYD, DPYSL5, DPYSL2, DPYSL4, DPYSL3, CRMP1, DPYS, UPB1

Identifier: PWY-6430
Synonyms: uracil degradation (reductive)
Pathway class: Pyrimidine Nucleobase Degradation
Evidence: computational, experimental
References: PMID 16655478, 16656066

Summary:
General Background Pyrimidines can be catabolized through two different pathways. This pathway and uracil degradation, in which pyrimidines are reduced to β-amino acids, CO2 and ammonia. About This Pathway The reductive pathway of thymine is essentially the same in bacteria and mammalian tissues [PMID 12981074, 13428755]. The product of the pathway, (R)-3-amino-2-methylpropanoate, is a non-protein amino acid [PMID 4841987]. The stereoisomer of this compound, (S)-3-amino-2-methylpropanoate, is produced via the degradation of L-valine (see valine degradation I). While the (S) isomer is reabsorbed into the plasma, the (R) isomer is eliminated in urine [PMID 4841987, 6945923]. The pathway proceeds in three sequential enzymatic steps. The first enzyme is dihydropyrimidine dehydrogenase (EC 1.3.1.2), which catalyzes the reversible reduction of both uracil and thymine to 5,6-dihydrouracil and 5,6-dihydrothymine, respectively. The second enzyme, dihydropyrimidinase (EC 3.5.2.2) performs reversible hydrolytic ring-opening of 5,6-dihydrouracil and 5,6-dihydrothymine to 3-ureidopropionate and 3-ureido-isobutyrate, respectively. Finally, β-ureidopropionase (EC 3.5.1.6) catalyzes the irreversible hydrolysis of 3-ureidopropionate and 3-ureido-isobutyrate to β-alanine and 3-amino-isobutyrate, respectively, in a reaction that produces ammonium and carbon dioxide.
